Caption: Possible Mechanistic Pathway-1 for the Production of Reactive Metabolites of NNN and ROSaaThe production of the reactive metabolites is performed via α-hydroxylation at the 2′-position of NNN, in the presence of O2, NADPH, and Cu2+. Reactive metabolites in the metabolic pathway are (1) 2′-hydroxy NNN, (2) pyridyloxobutyl diazohydroxide, (3) 4-hydroxyl-1-(3-pyridyl)-1-butanone (HPB), and (4) 4-oxo-4-(3-pyridyl)butanal (OPB).
Paper: Metabolites of Tobacco- and E-Cigarette-Related Nitrosamines Can Drive Cu2+-Mediated DNA Oxidation. Rumasha N. T. Kankanamage, et al. Chem Res Toxicol. ;33(8):2072-2086. PMC7510339, SF8
Pathway figure: Metabolites of Tobacco- and E-Cigarette-Related Nitrosamines Can Drive Cu2+-Mediated DNA Oxidation
